Reaction: Deoxydesulfoglucohirsutin (MNXM10454) + 3'-phosphoadenylyl sulfate (MNXM1104555) = adenosine 3',5'-bisphosphate (MNXM1103458) + 8-Methylthiooctyl glucosinolate (MNXM726222)
Mass and charge balanced.

The same reaction in each source database:
- KEGG: 3'-Phosphoadenylyl sulfate + 8-Methylthiooctyl-desulfoglucosinolate <=> Adenosine 3',5'-bisphosphate + 8-Methylthiooctyl glucosinolate

Names: 3'-phosphoadenylyl-sulfate:8-methylthiooctyl-desulfoglucosinolate sulfotransferase; aliphatic desulfoglucosinolate sulfotransferase
EC numbers: 2.8.2.38 (aliphatic desulfoglucosinolate sulfotransferase)
Source identifiers: KEGG R11888
MetaNetX MNXR163520
